Atr: innate immunity interactions
Curated in InnateDB. Organism: Mus musculus.

Complex of 5 interactors (physical association). chromatin immunoprecipitation assay, fibroblast, embryonic fibroblast cell line, PMID 22246237